Automatic matches of the figure's words to Homo sapiens gene names (unchecked): SMOC2, RHOA, CTNNB1, CLOCK, BMAL1, GSK3B, CRY2, PER2, MTOR, TIMELESS, PARP1, NPAS2, CSNK1D

Caption: The association between circadian genes and lung cancer.Abbreviations: (–), gene downregulation or gene deletion; PI3K-Akt-mTOR, phosphoinositide 3-kinase (PI3K)/protein kinase B (Akt)/mechanistic target of rapamycin (mTOR) signaling pathway; PI3K-Akt-MMP-2, phosphoinositide 3-kinase (PI3K)/protein kinase B (Akt)/matrix metalloproteinase-2 (MMP-2) signaling pathway; VEGF, vascular endothelial growth factor; VEGF-C, vascular endothelial growth factor-c; PARP1, poly (ADP-ribose) polymerase 1; CGM, CDC45/MCM2-7/GINS; RHOA-ROCK-CFL, Ras homolog family member A (ROHA)-Rho-associated coiled-coil containing kinase(ROCK)-Actin-depolymerizing factor (CFL); GSK3β, glycogen synthase kinase 3β; FBXW7, F-box and WD40 repeat domain-containing 7.
Paper: Advances in the Study of Circadian Genes in Non-Small Cell Lung Cancer. Hao Zhang, et al. Integr Cancer Ther. 2022;21:15347354221096080. PMC9121494, F2
Pathway figure: Advances in the Study of Circadian Genes in Non-Small Cell Lung Cancer
